Glutathione biosynthesis in Escherichia coli (strain UTI89 / UPEC)

Class: Sulfur metabolism

Sub-pathway: glutathione from L-cysteine and L-glutamate
Step 1 of 2: Glutamate--cysteine ligase, gene gshA (UTI89_C3050), UniProt Q1R808, EC 6.3.2.2
  L-cysteine + L-glutamate + ATP = gamma-L-glutamyl-L-cysteine + ADP + phosphate + H(+) [RHEA:13285]
  Evidence for the pathway: by sequence model
